Organism: Yersinia pseudotuberculosis serotype O:1b (strain IP 31758)

Sub-pathway: glycine from L-threonine
Step 1 of 2: L-threonine 3-dehydrogenase, gene tdh (YpsIP31758_0072), UniProt A7FCU5, EC 1.1.1.103
  L-threonine + NAD(+) = (2S)-2-amino-3-oxobutanoate + NADH + H(+) [RHEA:13161]
  Cofactors: Zn(2+)
  Location: Cytoplasm
  Evidence for the pathway: by sequence model

Pathway: L-threonine degradation via oxydo-reductase pathway (amino-acid degradation) in Yersinia pseudotuberculosis serotype O:1b (strain IP 31758).
